Viridiplantae: enzymatic reactions outside pathways, EC 4.2 (part 1 of 3)

Source: PlantCyc

Reactions (part 1 of 3):
- (2E,6E)-farnesyl pyrophosphate => β-acoradiene + pyrophosphate (EC 4.2.3; RXN-8423)
   enzyme: β-acoradiene synthase [Arabidopsis thaliana], encoded by AT5G44630; located in cytosol; evidence: PMID 15918888. Note: The terpene synthase coded by AT5G44630 in Arabidopsis thaliana produces a large number of volatile sesquiterpenes from farnesyl diphosphate. The variety of products can be accounted for by rearrangements in unstable intermediates. The major products are (+)-α-barbatene and (+)-thujopsene, while 11 other identified compounds and a number of unidentified compounds are also produced.
- (2E,6E)-farnesyl pyrophosphate => (-)-α-amorphene + pyrophosphate (EC 4.2.3.162; RXN-18789)
   enzyme: (+)-α-amorphene synthase [Abies grandis], encoded by f-δsel1 (AG4); evidence: PMID 9442047. Note: δ-Selinene synthase is primarily involved in the biosynthesis of sesquiterpenes in Abies grandis (Grand Fir) but has been shown to produce a range of monoterpenes when incubated in the presence of geranyl diphosphate. Sesquiterpenes detected (in decreasing amounts): (+)-δ-selinene (25.3%), (E,E)-germacrene B (17.4%), guaia-6,9-diene (9.7%), germacrene A (6.7%), (+)-δ-amorphene (6.4%), germacrene C (3.4%), (-)-α-amorphene (2.7%), α-selinene (1.7%), (-)-β-caryophyllene (1.5%), (+)-δ-cadinene (1.4%), (Z,E)-germacrene B (1.3% tentative assignment), seli-3,7(11)-diene (1.2%), (-)-germacrene D (0.8%), α-humulene (0.7%), (S)-β-bisabolene (0.7%), sibirene (0.7%), α-guaiene (0.2%), (+)-α-cadinene (0.2%), α-ylangene (0.1%) and α-copaene (0.1%). Several additional unknown sesquiterpenes were detected in minor amounts (less than 1%). Monoterpenes detected (in decreasing amounts): (4S)-limonene (41.2%), (Z)-β-ocimene (22.4%), β-myrcene (15.1%), terpinolene (9.3%), (E)-β-ocimene (6.0%), α-terpinene (3.6%), γ-terpinene (2.4%) and several others detected in minor amounts (less than 1%).
   enzyme: (+)-α-amorphene synthase [Abies grandis], encoded by f-γhum (AG5); evidence: PMID 9442047. Note: γ-Humulene synthase is primarily involved in the biosynthesis of sesquiterpenes in Abies grandis (Grand Fir) but has been shown to produce a range of monoterpenes when incubated in the presence of geranyl diphosphate. Sesquiterpenes detected (in decreasing amounts): γ-humulene (28.6%), sibirene (15.1%), longifolene (11.8%), β-himachalene (7.2%), γ-himachalene (5.8%), α-himachalene (4.8%), (S)-β-bisabolene (3.9%), α-longipinene (3.4%), (+)-sativene (3.1%), α-ylangene (2.7%), β-gurjunene (2.0%), (E) γ-bisabolene (1.9%), β-longipinene (1.5%), (E)-β-farnesene (1.3%). A large number of sesquiterpenes produced in small amounts were also detected: α-cubebene (0.9%), (+)-δ-amorphene (0.5%), (-)-α-amorphene (0.5%), β-ylangene (0.3%), longicyclene (0.2%), α-cubebene (0.1%), (-)-β-cubebene (0.1%), α-copaene (0.1%), (Z,E)-germacrene B (0.1%), and cyclosativene (<0.1%). Twenty-six additional sesquiterpenes in amounts below 1% were detected. Monoterpenes detected (in decreasing amounts): (4S)-limonene (65%), terpinolene (21%), β-myrcene (9%), (E)-β-ocimene (5%) and several other detected in minor amounts (less than 1%).
- (2E,6E)-farnesyl pyrophosphate => (+)-α-barbatene + pyrophosphate (EC 4.2.3.69; RXN-8417)
   enzyme: (+)-α-barbatene synthase [Arabidopsis thaliana], encoded by AT5G44630; located in cytosol; evidence: PMID 15918888. Note: The terpene synthase coded by AT5G44630 in Arabidopsis thaliana produces a large number of volatile sesquiterpenes from farnesyl diphosphate. The variety of products can be accounted for by rearrangements in unstable intermediates. The major products are (+)-α-barbatene and (+)-thujopsene, while 11 other identified compounds and a number of unidentified compounds are also produced.
- (2E,6E)-farnesyl pyrophosphate => (+)-sativene + pyrophosphate (EC 4.2.3.129; RXN-8601)
   enzyme: sativene synthase [Abies grandis], encoded by f-γhum (AG5); evidence: PMID 9442047. Note: γ-Humulene synthase is primarily involved in the biosynthesis of sesquiterpenes in Abies grandis (Grand Fir) but has been shown to produce a range of monoterpenes when incubated in the presence of geranyl diphosphate. Sesquiterpenes detected (in decreasing amounts): γ-humulene (28.6%), sibirene (15.1%), longifolene (11.8%), β-himachalene (7.2%), γ-himachalene (5.8%), α-himachalene (4.8%), (S)-β-bisabolene (3.9%), α-longipinene (3.4%), (+)-sativene (3.1%), α-ylangene (2.7%), β-gurjunene (2.0%), (E) γ-bisabolene (1.9%), β-longipinene (1.5%), (E)-β-farnesene (1.3%). A large number of sesquiterpenes produced in small amounts were also detected: α-cubebene (0.9%), (+)-δ-amorphene (0.5%), (-)-α-amorphene (0.5%), β-ylangene (0.3%), longicyclene (0.2%), α-cubebene (0.1%), (-)-β-cubebene (0.1%), α-copaene (0.1%), (Z,E)-germacrene B (0.1%), and cyclosativene (<0.1%). Twenty-six additional sesquiterpenes in amounts below 1% were detected. Monoterpenes detected (in decreasing amounts): (4S)-limonene (65%), terpinolene (21%), β-myrcene (9%), (E)-β-ocimene (5%) and several other detected in minor amounts (less than 1%).
- (2E,6E)-farnesyl pyrophosphate => sesquithujene + pyrophosphate (EC 4.2.3.102; RXN-12838)
   enzyme: sesquithujene synthase [Vitis vinifera], encoded by PNSesq; evidence: PMID 20964856. Note: VvPNSesq is a terpene synthase enzyme found in the Pinot Noir variety of wine grapes. In vitro assays revealed that this enzyme makes a variety of products when incubated with isoprenoid precusors such as FPP. Sesquithujene (80%) is the most prevalent reaction product, but the enzyme makes a number of other sesquiterpenes at low levels, including sesquisabinene (8%), (S)-β-bisabolene (4%), (-)-exo-α-bergamotene (4%), γ-bisabolene (2%), (E)-α-bergomotene (1%), and β-bisabolol (0.5%), One unknown compound, accounting for 2.5% of the product, was also detected. Interestingly, there are no published reports of grape making many of these sesquiterpenoids, including sesquithujene and sesquisabinene leaving open the question of what compounds are synthesized by this enzyme in vivo.
- (2E,6E)-farnesyl pyrophosphate => cyclosativene + pyrophosphate (EC 4.2.3; RXN-8573)
   enzyme: cyclosativene synthase [Abies grandis], encoded by f-γhum (AG5); evidence: PMID 9442047. Note: γ-Humulene synthase is primarily involved in the biosynthesis of sesquiterpenes in Abies grandis (Grand Fir) but has been shown to produce a range of monoterpenes when incubated in the presence of geranyl diphosphate. Sesquiterpenes detected (in decreasing amounts): γ-humulene (28.6%), sibirene (15.1%), longifolene (11.8%), β-himachalene (7.2%), γ-himachalene (5.8%), α-himachalene (4.8%), (S)-β-bisabolene (3.9%), α-longipinene (3.4%), (+)-sativene (3.1%), α-ylangene (2.7%), β-gurjunene (2.0%), (E) γ-bisabolene (1.9%), β-longipinene (1.5%), (E)-β-farnesene (1.3%). A large number of sesquiterpenes produced in small amounts were also detected: α-cubebene (0.9%), (+)-δ-amorphene (0.5%), (-)-α-amorphene (0.5%), β-ylangene (0.3%), longicyclene (0.2%), α-cubebene (0.1%), (-)-β-cubebene (0.1%), α-copaene (0.1%), (Z,E)-germacrene B (0.1%), and cyclosativene (<0.1%). Twenty-six additional sesquiterpenes in amounts below 1% were detected. Monoterpenes detected (in decreasing amounts): (4S)-limonene (65%), terpinolene (21%), β-myrcene (9%), (E)-β-ocimene (5%) and several other detected in minor amounts (less than 1%).
   enzyme: cyclosativene synthase [Picea abies], encoded by TPS-Lon; evidence: PMID 15310829. Note: A cDNA clone was isolated from the shoots of Norway spruce (Picea abies L. Karst) seedlings. The cDNA cloned and expressed into E. coli where was tested for its terpene synthase activity in the presence of geranyl pyrophosphate, (2E,6E)-farnesyl pyrophosphate and geranylgeranyl pyrophosphate. Of the three tested substrates, only (2E,6E)-farnesyl pyrophosphate amounted any detectable product. The enzyme predominantly catalyzed the formation longifolene (60.6%), α-longipinene (14.6%), longicyclene (5.9%), (E)-β-farnesene (3.4%), longiborneol (2.1%), β-longipinene (1.4%), cyclosativene (1.3%), and several other sesquiterpenes represented at less than 1.4%.
- (2E,6E)-farnesyl pyrophosphate => longicyclene + pyrophosphate (EC 4.2.3; RXN-8558)
   enzyme: longicyclene synthase [Abies grandis], encoded by f-γhum (AG5); evidence: PMID 9442047. Note: γ-Humulene synthase is primarily involved in the biosynthesis of sesquiterpenes in Abies grandis (Grand Fir) but has been shown to produce a range of monoterpenes when incubated in the presence of geranyl diphosphate. Sesquiterpenes detected (in decreasing amounts): γ-humulene (28.6%), sibirene (15.1%), longifolene (11.8%), β-himachalene (7.2%), γ-himachalene (5.8%), α-himachalene (4.8%), (S)-β-bisabolene (3.9%), α-longipinene (3.4%), (+)-sativene (3.1%), α-ylangene (2.7%), β-gurjunene (2.0%), (E) γ-bisabolene (1.9%), β-longipinene (1.5%), (E)-β-farnesene (1.3%). A large number of sesquiterpenes produced in small amounts were also detected: α-cubebene (0.9%), (+)-δ-amorphene (0.5%), (-)-α-amorphene (0.5%), β-ylangene (0.3%), longicyclene (0.2%), α-cubebene (0.1%), (-)-β-cubebene (0.1%), α-copaene (0.1%), (Z,E)-germacrene B (0.1%), and cyclosativene (<0.1%). Twenty-six additional sesquiterpenes in amounts below 1% were detected. Monoterpenes detected (in decreasing amounts): (4S)-limonene (65%), terpinolene (21%), β-myrcene (9%), (E)-β-ocimene (5%) and several other detected in minor amounts (less than 1%).
   enzyme: longicyclene synthase [Picea abies], encoded by TPS-Lon; evidence: PMID 15310829. Note: A cDNA clone was isolated from the shoots of Norway spruce (Picea abies L. Karst) seedlings. The cDNA cloned and expressed into E. coli where was tested for its terpene synthase activity in the presence of geranyl pyrophosphate, (2E,6E)-farnesyl pyrophosphate and geranylgeranyl pyrophosphate. Of the three tested substrates, only (2E,6E)-farnesyl pyrophosphate amounted any detectable product. The enzyme predominantly catalyzed the formation longifolene (60.6%), α-longipinene (14.6%), longicyclene (5.9%), (E)-β-farnesene (3.4%), longiborneol (2.1%), β-longipinene (1.4%), cyclosativene (1.3%), and several other sesquiterpenes represented at less than 1.4%.
- 2-[(7'-methylsulfanyl)heptyl]malate => 3-[(7'-methylsulfanyl)heptyl]malate (EC 4.2.1.170; RXNQT-4176)
   enzyme: methylthioalkylmalate isomerase [Arabidopsis thaliana], encoded by AT2G43100; evidence: PMID 19597944. Note: Isopropylmalate isomerase is supposed to be composed of one large and one small subunit. The large subunit is encoded by a single gene in the Arabidopsis genome (At4G13430, IPMI LSU1, AtLeuC1), whereas the small subunit is encoded by three genes (AT2G43090, IPMI SSU1; AT2G43100, IPMI SSU2; At3G58990, IPMI SSU3). The large subunit was shown, by mutant analysis, to be involved in both the methionine chain elongation pathway and the leucine biosynthesis pathway, whereas the small subunits appeared to be specific for each pathway. IPMI SSU1 is most likely to be involved in leucine biosynthesis, since a knock-out mutant of the gene was lethal. The knock-out mutant of IPMI SSU2, showed a shift towards short-chain glucosinolates, indicating of its role in glucosinolate biosynthesis. The IPMI SSU3 mutant had a very weak phenotype. Profiling of glucosinolates in leaves and seeds did not reveal any substantial changes in comparison to the wild type. The enzyme activity has not been characterized in an enzyme assay, and there is currently no enzyme property data.
   enzyme: methylthioalkylmalate isomerase [Arabidopsis thaliana], encoded by AT4G13430. Note: Isopropylmalate isomerase is supposed to be composed of one large and one small subunit. The large subunit is encoded by a single gene in the Arabidopsis genome (At4G13430, IPMI LSU1, AtLeuC1), whereas the small subunit is encoded by three genes (AT2G43090, IPMI SSU1; AT2G43100, IPMI SSU2; At3G58990, IPMI SSU3). The large subunit was shown, by mutant analysis, to be involved in both the methionine chain elongation pathway and the leucine biosynthesis pathway, whereas the small subunits appeared to be specific for each pathway. IPMI SSU1 is most likely to be involved in leucine biosynthesis, since a knock-out mutant of the gene was lethal. The knock-out mutant of IPMI SSU2, showed a shift towards short-chain glucosinolates, indicating of its role in glucosinolate biosynthesis. The IPMI SSU3 mutant had a very weak phenotype. Profiling of glucosinolates in leaves and seeds did not reveal any substantial changes in comparison to the wild type. The enzyme activity has not been characterized in an enzyme assay, and there is currently no enzyme property data.
- (2E,6E)-farnesyl pyrophosphate => (+)-δ-amorphene + pyrophosphate (EC 4.2.3; RXN-8594)
   enzyme: (+)-δ-amorphene synthase [Abies grandis], encoded by f-δsel1 (AG4); evidence: PMID 9442047. Note: δ-Selinene synthase is primarily involved in the biosynthesis of sesquiterpenes in Abies grandis (Grand Fir) but has been shown to produce a range of monoterpenes when incubated in the presence of geranyl diphosphate. Sesquiterpenes detected (in decreasing amounts): (+)-δ-selinene (25.3%), (E,E)-germacrene B (17.4%), guaia-6,9-diene (9.7%), germacrene A (6.7%), (+)-δ-amorphene (6.4%), germacrene C (3.4%), (-)-α-amorphene (2.7%), α-selinene (1.7%), (-)-β-caryophyllene (1.5%), (+)-δ-cadinene (1.4%), (Z,E)-germacrene B (1.3% tentative assignment), seli-3,7(11)-diene (1.2%), (-)-germacrene D (0.8%), α-humulene (0.7%), (S)-β-bisabolene (0.7%), sibirene (0.7%), α-guaiene (0.2%), (+)-α-cadinene (0.2%), α-ylangene (0.1%) and α-copaene (0.1%). Several additional unknown sesquiterpenes were detected in minor amounts (less than 1%). Monoterpenes detected (in decreasing amounts): (4S)-limonene (41.2%), (Z)-β-ocimene (22.4%), β-myrcene (15.1%), terpinolene (9.3%), (E)-β-ocimene (6.0%), α-terpinene (3.6%), γ-terpinene (2.4%) and several others detected in minor amounts (less than 1%).
   enzyme: (+)-δ-amorphene synthase [Abies grandis], encoded by f-γhum (AG5); evidence: PMID 9442047. Note: γ-Humulene synthase is primarily involved in the biosynthesis of sesquiterpenes in Abies grandis (Grand Fir) but has been shown to produce a range of monoterpenes when incubated in the presence of geranyl diphosphate. Sesquiterpenes detected (in decreasing amounts): γ-humulene (28.6%), sibirene (15.1%), longifolene (11.8%), β-himachalene (7.2%), γ-himachalene (5.8%), α-himachalene (4.8%), (S)-β-bisabolene (3.9%), α-longipinene (3.4%), (+)-sativene (3.1%), α-ylangene (2.7%), β-gurjunene (2.0%), (E) γ-bisabolene (1.9%), β-longipinene (1.5%), (E)-β-farnesene (1.3%). A large number of sesquiterpenes produced in small amounts were also detected: α-cubebene (0.9%), (+)-δ-amorphene (0.5%), (-)-α-amorphene (0.5%), β-ylangene (0.3%), longicyclene (0.2%), α-cubebene (0.1%), (-)-β-cubebene (0.1%), α-copaene (0.1%), (Z,E)-germacrene B (0.1%), and cyclosativene (<0.1%). Twenty-six additional sesquiterpenes in amounts below 1% were detected. Monoterpenes detected (in decreasing amounts): (4S)-limonene (65%), terpinolene (21%), β-myrcene (9%), (E)-β-ocimene (5%) and several other detected in minor amounts (less than 1%).
- geranyl pyrophosphate => (+)-β-pinene + pyrophosphate (EC 4.2.3.122; RXN-8564)
   enzyme: (+)-β-pinene synthase [Picea abies], encoded by TPS-Pin; evidence: PMID 15310829. Note: A cDNA clone was isolated from the shoots of Norway spruce (Picea abies L. Karst) seedlings. The cDNA cloned and expressed into E. coli where was tested for its terpene synthase activity in the presence of geranyl pyrophosphate, (2E,6E)-farnesyl pyrophosphate and geranylgeranyl pyrophosphate. Of the three tested substrates, only geranyl pyrophosphate amounted any detectable product. The enzyme predominantly catalyzed the formation (-)-β-pinene (57.1%), (-)-α-pinene (27.4%), (-)-β-phellandrene (11%), β-myrcene (2.1%), and trace amounts of (4R)-limonene (0.7%), (+)-α-pinene (0.7%), (+)-β-pinene (0.6%), (4S)-limonene (0.4%).
- (2E,6E)-farnesyl pyrophosphate => seli-3,7(11)-diene + pyrophosphate (EC 4.2.3; RXN-8555)
   enzyme: seli-3,7(11)-diene synthase [Abies grandis], encoded by f-δsel1 (AG4); evidence: PMID 9442047. Note: δ-Selinene synthase is primarily involved in the biosynthesis of sesquiterpenes in Abies grandis (Grand Fir) but has been shown to produce a range of monoterpenes when incubated in the presence of geranyl diphosphate. Sesquiterpenes detected (in decreasing amounts): (+)-δ-selinene (25.3%), (E,E)-germacrene B (17.4%), guaia-6,9-diene (9.7%), germacrene A (6.7%), (+)-δ-amorphene (6.4%), germacrene C (3.4%), (-)-α-amorphene (2.7%), α-selinene (1.7%), (-)-β-caryophyllene (1.5%), (+)-δ-cadinene (1.4%), (Z,E)-germacrene B (1.3% tentative assignment), seli-3,7(11)-diene (1.2%), (-)-germacrene D (0.8%), α-humulene (0.7%), (S)-β-bisabolene (0.7%), sibirene (0.7%), α-guaiene (0.2%), (+)-α-cadinene (0.2%), α-ylangene (0.1%) and α-copaene (0.1%). Several additional unknown sesquiterpenes were detected in minor amounts (less than 1%). Monoterpenes detected (in decreasing amounts): (4S)-limonene (41.2%), (Z)-β-ocimene (22.4%), β-myrcene (15.1%), terpinolene (9.3%), (E)-β-ocimene (6.0%), α-terpinene (3.6%), γ-terpinene (2.4%) and several others detected in minor amounts (less than 1%).
- geranyl pyrophosphate => (+)-α-thujene + pyrophosphate (EC 4.2.3; RXN-5105)
   enzyme: α-thujene synthase [Arabidopsis thaliana], encoded by TPS-Cin (AT3G25820); evidence: PMID 15299125. Note: The main product of the conversion of geranyl-PP by TPS-Cin is the monoterpene 1,8-cineole (52%). This enzyme is however also able to calalyze the biosynthesis of several additional monoterpenes, albeit in minor quantities: sabinene (14.5%), myrcene (13.3%), β-pinene (7.8%), limonene (4%), α-terpineol (2.4%), α-pinene (1.9%), terpinolene (0.8%) and α-thujene (0.6%).
- (2E,6E)-farnesyl pyrophosphate => α-copaene + pyrophosphate (EC 4.2.3.133; RXN-8416)
   enzyme: α-copaene synthase [Abies grandis], encoded by f-δsel1 (AG4); evidence: PMID 9442047. Note: δ-Selinene synthase is primarily involved in the biosynthesis of sesquiterpenes in Abies grandis (Grand Fir) but has been shown to produce a range of monoterpenes when incubated in the presence of geranyl diphosphate. Sesquiterpenes detected (in decreasing amounts): (+)-δ-selinene (25.3%), (E,E)-germacrene B (17.4%), guaia-6,9-diene (9.7%), germacrene A (6.7%), (+)-δ-amorphene (6.4%), germacrene C (3.4%), (-)-α-amorphene (2.7%), α-selinene (1.7%), (-)-β-caryophyllene (1.5%), (+)-δ-cadinene (1.4%), (Z,E)-germacrene B (1.3% tentative assignment), seli-3,7(11)-diene (1.2%), (-)-germacrene D (0.8%), α-humulene (0.7%), (S)-β-bisabolene (0.7%), sibirene (0.7%), α-guaiene (0.2%), (+)-α-cadinene (0.2%), α-ylangene (0.1%) and α-copaene (0.1%). Several additional unknown sesquiterpenes were detected in minor amounts (less than 1%). Monoterpenes detected (in decreasing amounts): (4S)-limonene (41.2%), (Z)-β-ocimene (22.4%), β-myrcene (15.1%), terpinolene (9.3%), (E)-β-ocimene (6.0%), α-terpinene (3.6%), γ-terpinene (2.4%) and several others detected in minor amounts (less than 1%).
   enzyme: α-copaene synthase [Abies grandis], encoded by f-γhum (AG5); evidence: PMID 9442047. Note: γ-Humulene synthase is primarily involved in the biosynthesis of sesquiterpenes in Abies grandis (Grand Fir) but has been shown to produce a range of monoterpenes when incubated in the presence of geranyl diphosphate. Sesquiterpenes detected (in decreasing amounts): γ-humulene (28.6%), sibirene (15.1%), longifolene (11.8%), β-himachalene (7.2%), γ-himachalene (5.8%), α-himachalene (4.8%), (S)-β-bisabolene (3.9%), α-longipinene (3.4%), (+)-sativene (3.1%), α-ylangene (2.7%), β-gurjunene (2.0%), (E) γ-bisabolene (1.9%), β-longipinene (1.5%), (E)-β-farnesene (1.3%). A large number of sesquiterpenes produced in small amounts were also detected: α-cubebene (0.9%), (+)-δ-amorphene (0.5%), (-)-α-amorphene (0.5%), β-ylangene (0.3%), longicyclene (0.2%), α-cubebene (0.1%), (-)-β-cubebene (0.1%), α-copaene (0.1%), (Z,E)-germacrene B (0.1%), and cyclosativene (<0.1%). Twenty-six additional sesquiterpenes in amounts below 1% were detected. Monoterpenes detected (in decreasing amounts): (4S)-limonene (65%), terpinolene (21%), β-myrcene (9%), (E)-β-ocimene (5%) and several other detected in minor amounts (less than 1%).
   enzyme: α-copaene synthase [Arabidopsis thaliana], encoded by AT5G23960; evidence: PMID 12566586, 15918888. Note: The terpene synthase coded by AT523960 in Arabidopsis thaliana produces a number of volatile sesquiterpenes from farnesyl diphosphate. The variety of products can be accounted for by rearrangements in unstable intermediates. The major product is (E)-β-caryophyllene, while 3 other identified compounds and 1 unidentified compound are also produced.
- (1S,2R)-1-C-(indol-3-yl)glycerol 3-phosphate + L-serine => L-tryptophan + H2O + D-glyceraldehyde 3-phosphate (EC 4.2.1.20; TRYPSYN-RXN)
   enzyme: tryptophan synthase [Arabidopsis thaliana], encoded by AT3G54640, AT4G27070
   enzyme: tryptophan synthase [Arabidopsis thaliana], encoded by AT4G02610; located in chloroplast; evidence: PMID 7476868, 1840915. Note: The Arabidopsis tryptophan synthase, like all other characterized tryptophan synthases, is composed of an alpha and a beta subunit. The alpha subunit catalyzes the conversion of indole-3-glycerolphosphate to indole, and the beta subunit catalyzes the formation of tryptophan from indole and serine. At least one functional gene encoding the alpha subunit, TSA1, has been cloned by functional complementation of an E. coli mutant. On the other hand, there are two closely related genes encoding the beta subunit, TSB1 and TSB2. TSB1 is the predominantly expressed, whose mRNA accounts for 90% of the TSB transcripts. A TSB1 mutant was shown lost about 90% of tryptophan synthase beta subunit activity.
   enzyme: tryptophan synthase [Arabidopsis thaliana], encoded by AT5G54810; located in plastid; evidence: PMID 7476868, 1840915. Note: The Arabidopsis tryptophan synthase, like all other characterized tryptophan synthases, is composed of an alpha and a beta subunit. The alpha subunit catalyzes the conversion of indole-3-glycerolphosphate to indole, and the beta subunit catalyzes the formation of tryptophan from indole and serine. At least one functional gene encoding the alpha subunit, TSA1, has been cloned by functional complementation of an E. coli mutant. On the other hand, there are two closely related genes encoding the beta subunit, TSB1 and TSB2. TSB1 is the predominantly expressed, whose mRNA accounts for 90% of the TSB transcripts. A TSB1 mutant was shown lost about 90% of tryptophan synthase beta subunit activity.
- (2E,6E)-farnesyl pyrophosphate => (Z) γ-bisabolene + pyrophosphate (EC 4.2.3.40; RXN-10005)
   enzyme: (Z)-γ-bisabolene synthase [Arabidopsis thaliana], encoded by AT4G13300, AtTPS12 (AT4G13280); evidence: PMID 16297850. Note: Arabidopsis thaliana contains at least 32 terpenoid synthase (AtTPS) genes, four of which (AtTPS12, AT4G13300, AT5G23960 and AT5G44630) have been verified to encode sesquiterpene synthases. The AtTPS12 and AT4G13300 genes share 91% predicted amino acid identity, indicating recent gene duplication. The two genes have been cloned and expressed in E. coli, and were shown to encode two (Z)-γ-bisabolene synthase enzymes. In addition to the main product, (Z) γ-bisabolene, the enzymes produce minor amounts of (3R,6E)-nerolidol and (-)-α-bisabolol. Both genes showed constitutive promoter activities in the cortex and sub-epidermal layers of roots and in leaf hydathodes and flower stigmata. In addition, wounding of leaves induced local expression. Efforts to detect (Z) γ-bisabolene in Arabidopsis thaliana tissues were not successful.
- 2-[(5'-methylsulfanyl)pentyl]malate => 3-[(5'-methylsulfanyl)pentyl]malate (EC 4.2.1.170; RXNQT-4170)
   enzyme: methylthioalkylmalate isomerase [Arabidopsis thaliana], encoded by AT2G43100; evidence: PMID 19597944. Note: Isopropylmalate isomerase is supposed to be composed of one large and one small subunit. The large subunit is encoded by a single gene in the Arabidopsis genome (At4G13430, IPMI LSU1, AtLeuC1), whereas the small subunit is encoded by three genes (AT2G43090, IPMI SSU1; AT2G43100, IPMI SSU2; At3G58990, IPMI SSU3). The large subunit was shown, by mutant analysis, to be involved in both the methionine chain elongation pathway and the leucine biosynthesis pathway, whereas the small subunits appeared to be specific for each pathway. IPMI SSU1 is most likely to be involved in leucine biosynthesis, since a knock-out mutant of the gene was lethal. The knock-out mutant of IPMI SSU2, showed a shift towards short-chain glucosinolates, indicating of its role in glucosinolate biosynthesis. The IPMI SSU3 mutant had a very weak phenotype. Profiling of glucosinolates in leaves and seeds did not reveal any substantial changes in comparison to the wild type. The enzyme activity has not been characterized in an enzyme assay, and there is currently no enzyme property data.
   enzyme: methylthioalkylmalate isomerase [Arabidopsis thaliana], encoded by AT4G13430. Note: Isopropylmalate isomerase is supposed to be composed of one large and one small subunit. The large subunit is encoded by a single gene in the Arabidopsis genome (At4G13430, IPMI LSU1, AtLeuC1), whereas the small subunit is encoded by three genes (AT2G43090, IPMI SSU1; AT2G43100, IPMI SSU2; At3G58990, IPMI SSU3). The large subunit was shown, by mutant analysis, to be involved in both the methionine chain elongation pathway and the leucine biosynthesis pathway, whereas the small subunits appeared to be specific for each pathway. IPMI SSU1 is most likely to be involved in leucine biosynthesis, since a knock-out mutant of the gene was lethal. The knock-out mutant of IPMI SSU2, showed a shift towards short-chain glucosinolates, indicating of its role in glucosinolate biosynthesis. The IPMI SSU3 mutant had a very weak phenotype. Profiling of glucosinolates in leaves and seeds did not reveal any substantial changes in comparison to the wild type. The enzyme activity has not been characterized in an enzyme assay, and there is currently no enzyme property data.
